GABA-B receptor complex
Organism: Rattus norvegicus
Complex Portal accession: CPX-404
Also called: metabotropic GABA receptor; G-protein-coupled GABA receptor
Assembly: Heterodimer

G-protein-coupled, metabotropic transmembrane receptor for gamma-aminobutyric acid (GABA), the major inhibitory neurotransmitter in the vertebrate brain. Linked via G-proteins to potassium channels. Ligand binding causes a conformation change that triggers signaling via guanine nucleotide-binding proteins (G proteins) and modulates the activity of down-stream effectors, such as adenylate cyclase. Signaling inhibits adenylate cyclase, stimulates phospholipase A2, activates potassium channels, inactivates voltage-dependent calcium-channels and modulates inositol phospholipid hydrolysis. Calcium is required for high affinity binding to GABA. Plays a critical role in the fine-tuning of inhibitory synaptic transmission. Pre-synaptic GABA receptor inhibits neurotransmitter release by down-regulating high-voltage activated calcium channels, whereas postsynaptic GABA receptor decreases neuronal excitability by activating a prominent inwardly rectifying potassium (Kir) conductance that underlies the late inhibitory postsynaptic potentials. Not only implicated in synaptic inhibition but also in hippocampal long-term potentiation, slow wave sleep, muscle relaxation and antinociception.

Properties: In the apo state and antagonist-bound state the two subunits only bind via their respective LB1 domains keeping the dimer in the open, inactive conformation. Antagonists bind almost exclusively to the LB1 domain of the Gabbr1 subunit. In contrast, agonist binding occurs between the LB1 and LB2 domains of the Gabbr1 subunit. It induces large conformational changes in the dimer resulting in domain closure of the ligand binding site of Gabbr1 and inter-subunit binding via both, the LB1 and LB2 domains of either subunit. Gabbr1 residues Trp-181 and His-286 are indispensible for ligand binding while Tyr-366 and Trp-394 are critical for agonist binding only. Gabbr2 mediates coupling to G proteins probably via the linker region between the transmembrane domain 3 (TM3) and the transmembrane domain 4 (TM4). Homodimers of either subunit may form, but are inactive.

Gene Ontology: G protein-coupled GABA receptor complex (GO:1902712); G protein-coupled GABA receptor activity (GO:0004965); neurotransmitter receptor activity (GO:0030594); adenylate cyclase-inhibiting G protein-coupled receptor signaling pathway (GO:0007193); gamma-aminobutyric acid signaling pathway (GO:0007214); synaptic transmission, GABAergic (GO:0051932); potassium channel regulator activity (GO:0015459); calcium channel inhibitor activity (GO:0019855)

Components:
1. Gabbr2 (Gamma-aminobutyric acid type B receptor subunit 2, UniProt O88871), 1 copy
2. Gabbr1 (Gamma-aminobutyric acid type B receptor subunit 1, UniProt Q9Z0U4), 1 copy

Ligands: Gamma-aminobutyric acid (CHEBI:16865); Baclofen (CHEBI:2972)
Disease: Susceptibility to nicotine dependence
ChEMBL targets: CHEMBL2111474
Evidence: physical interaction evidence used in manual assertion (ECO:0000353); intact:EBI-8502160